Pyruvate fermentation to lactate in Streptococcus pneumoniae (strain ATCC 700669 / Spain 23F-1)

Class: Fermentation

Sub-pathway: (S)-lactate from pyruvate
Step 1 of 1: L-lactate dehydrogenase, gene ldh (SPN23F11170), UniProt B8ZQ84, EC 1.1.1.27
  (S)-lactate + NAD(+) = pyruvate + NADH + H(+) [RHEA:23444]
  Regulation: Allosterically activated by fructose 1,6-bisphosphate (FBP).
  Location: Cytoplasm
  Function: Catalyzes the conversion of lactate to pyruvate.
  Evidence for the pathway: by sequence model
